very low density lipoprotein triglyceride
Rattus norvegicus, Comparative Toxicogenomics Database, MeSH C030106

Interactions in context:
- alpha-Tocopherol inhibits the reaction [MB modified form results in decreased secretion of very low density lipoprotein triglyceride] (PMID 17478120)
- MB modified form results in decreased secretion of very low density lipoprotein triglyceride (PMID 17478120)
